piperonylidene acetone
Homo sapiens, Comparative Toxicogenomics Database, MeSH C026424

Piperonylidene acetone affects the activity of protein:
- TP53 (PMID 35435491)
